# Congenital sucrase-isomaltase deficiency
KEGG disease H00115
Also called: Disaccharide intolerance I
Category: Inherited metabolic disorder

Congenital sucrase-isomaltase deficiency an autosomal recessive disorder caused by enzyme deficiency for metabolizing sucrose and starch.

Genes:
* (CSID) SI (sucrase-isomaltase)

Pathways:
* Starch and sucrose metabolism (hsa00500)
* Carbohydrate digestion and absorption (hsa04973)
* Galactose metabolism (hsa00052)

Drugs:
* Sacrosidase

Classification:
* Human diseases in ICD-11 classification > 05 Endocrine, nutritional or metabolic diseases > Metabolic disorders > Disorders of metabolite absorption or transport > 5C61  Disorders of carbohydrate absorption or transport

Cross-references:
* ICD-11: 5C61.2
* MeSH: C538139
* OMIM: 222900

References:
* Sander P et al. Novel mutations in the human sucrase-isomaltase gene (SI) that cause congenital carbohydrate malabsorption. Hum Mutat 27:119 (2006) doi:10.1002/humu.9392
